One subsystem of Escherichia_coli_MG1655_HMOs (BioModels MODEL2405300001), a genome-scale metabolic model of Escherichia coli: 5 reactions and 6 genes.
The model assigns no subsystems; reactions are grouped by the KEGG pathway of their KEGG reaction, so a group may be only a fragment of its pathway.

1. 1-deoxy-D-xylulose 5-phosphate synthase, EC 2.2.1.7
   Glyceraldehyde 3-phosphate + H+ + Pyruvate → CO2 + 1-deoxy-D-xylulose 5-phosphate  (cytosol)
   Genes: NP_414954.1
   Rhea 12605, 12606; KEGG R05636; MetaNetX MNXR97831

2. Hydroxyethylthiazole kinase, EC 2.7.1.50
   4-Methyl-5-(2-hydroxyethyl)-thiazole + ATP → 4-Methyl-5-(2-phosphoethyl)-thiazole + ADP + H+  (cytosol)
   Genes: NP_416607.1
   Rhea 24212, 24213; KEGG R04448; MetaNetX MNXR100611

3. Thiamine-phosphate diphosphorylase, EC 2.5.1.3
   2-Methyl-4-amino-5-hydroxymethylpyrimidine diphosphate + 4-Methyl-5-(2-phosphoethyl)-thiazole + H+ → Diphosphate + Thiamin monophosphate  (cytosol)
   Genes: NP_418421.1
   Rhea 22328, 22329; KEGG R03223; MetaNetX MNXR104908

4. Thiamine-phosphate kinase, EC 2.7.4.16
   ATP + Thiamin monophosphate → ADP + Thiamine diphosphate  (cytosol)
   Genes: NP_414951.1 or NP_414957.1
   Rhea 15913, 15914; KEGG R00617; MetaNetX MNXR104907

5. Thiamin pyrophosphatase, EC 3.6.1.-, 3.6.1.15
   H2O + Thiamine diphosphate → H+ + Phosphate + Thiamin monophosphate  (cytosol)
   Genes: NP_415652.1
   Rhea 27998, 27999; KEGG R00615; MetaNetX MNXR104756

Subsystem: Thiamine metabolism